SPEN (spen family transcriptional repressor)
Homo sapiens, CollecTRI2

Regulator class: DNA-binding transcription factor
Content: signed links from curated resources and from text mining of abstracts (ExTRI2); counts in brackets are statements of an increase or a decrease

Activated targets (5):
- DMPK (DM1 protein kinase): TRRUST; PMID 21637295
- RUNX2 (RUNX family transcription factor 2): ExTRI2 (2 up, 0 down); PMID 20484411
- PHLPP1 (PH domain and leucine rich repeat protein phosphatase 1): ExTRI2; PMID 27248326
- BGLAP (bone gamma-carboxyglutamate protein): ExTRI2; PMID 10451362, 20484411
- APP (amyloid beta precursor protein): ExTRI2; PMID 11440799, 24742670

Repressed targets (5):
- KDM6B (lysine demethylase 6B): ExTRI2; PMID 27532872
- HNF4A (hepatocyte nuclear factor 4 alpha): ExTRI2 (1 up, 1 down); PMID 36577249, 17234755
- CTNNB1 (catenin beta 1): ExTRI2; PMID 17234755
- HIPK2 (homeodomain interacting protein kinase 2): ExTRI2; PMID 32641685
- COL2A1 (collagen type II alpha 1 chain): ExTRI2 (0 up, 3 down); PMID 15778499

Targets with no sign in the literature, given a positive sign by the database's default rules (5):
- IL2 (interleukin 2): ExTRI2; PMID 9287242
- IL2RB (interleukin 2 receptor subunit beta): ExTRI2; PMID 9287242
- NCOR2 (nuclear receptor corepressor 2): TRRUST; PMID 11331609
- RBPJ (recombination signal binding protein for immunoglobulin kappa J region): ExTRI2; PMID 30157580, 15777657
- XIST (X inactive specific transcript): ExTRI2; PMID 38164599
